INSR
Organism: Homo sapiens
Protein name: Insulin receptor

Ligands in cell-cell communication lists:
INS (Insulin): listed by Baccin 2019 (via LIANA), CellCall (via LIANA), CellChatDB (via LIANA), CellChatDB v2, CellPhoneDB (via LIANA), CellPhoneDB v5, CellTalkDB, Cellinker (via LIANA), ConnectomeDB2025, Guide to Pharmacology (via LIANA), ICELLNET v2, LIANA consensus, LRdb, NicheNet v1, NicheNet v2, OmniPath ligrecextra, Pavlicev 2017, Qiao 2014, Ramilowski 2015, connectomeDB2020, iTALK; INSULIN signalling; secreted signaling; KEGG: hsa04911; Signaling by Insulin-like precursor; ligand-receptor; Growth factor: Insulin family; secreted ligand; literature supported; stimulation; PMID 24633815, 2550426, 1654905, 19902173, 22832498, 32483339, 31436533, 19752148, 29061371, 36171189, 23223021, 35177603, 34208786, 29512653, 23302862, 29069585, 8393875, 25092300, 21317886, 21743783, 23363978, 29604334, 30356040, 15870194, 16956584, 30197476, 11278498, 20332342, 23304064, 36181268, 18988627, 22521887, 35074483, 36310231, 31727777, 26374090, 33293421, 35289328, 31206703, 24296476, 26245346, 23331499
IGF2 (Insulin-like growth factor 2): listed by Baccin 2019 (via LIANA), CellCall (via LIANA), CellTalkDB, Cellinker (via LIANA), ConnectomeDB2025, EMBRACE (via LIANA), LIANA consensus, LRdb, NicheNet v1, NicheNet v2, OmniPath ligrecextra, Qiao 2014, Ramilowski 2015, connectomeDB2020, iTALK; secreted ligand; inferred from the human pair; literature supported; stimulation; growth factor; PMID 9281335, 9722981, 33961781, 38521788
AHSG (Alpha-2-HS-glycoprotein): listed by Baccin 2019 (via LIANA), CellTalkDB, Cellinker (via LIANA), ConnectomeDB2025, LIANA consensus, LRdb, NicheNet v2, OmniPath ligrecextra, Ramilowski 2015, connectomeDB2020, iTALK; secreted ligand; literature supported; PMID 7906861
IGF1 (Insulin-like growth factor 1): listed by Baccin 2019 (via LIANA), CellCall (via LIANA), CellTalkDB, EMBRACE (via LIANA), LIANA consensus, LRdb, NicheNet v1, NicheNet v2, OmniPath ligrecextra, Ramilowski 2015, iTALK; putative; predicted; stimulation; growth factor; PMID 32196115, 23518924, 26027733, 35660159, 8452530
NAMPT (Nicotinamide phosphoribosyltransferase): listed by CellChatDB (via LIANA), Cellinker (via LIANA), EMBRACE (via LIANA), LIANA consensus, LRdb, NicheNet v1, NicheNet v2, OmniPath ligrecextra, Ramilowski 2015, connectomeDB2020, iTALK; secreted ligand; literature supported; stimulation; PMID 15604363, 28490838
ARF1 (ADP-ribosylation factor 1): listed by CellTalkDB, EMBRACE (via LIANA), LIANA consensus, LRdb, NicheNet v1, OmniPath ligrecextra, Ramilowski 2015, connectomeDB2020, iTALK; plasma membrane ligand; literature supported; predicted; PMID 9197239
HRAS (GTPase HRas): listed by CellTalkDB, EMBRACE (via LIANA), LIANA consensus, LRdb, OmniPath ligrecextra, Ramilowski 2015, connectomeDB2020, iTALK; plasma membrane ligand; literature supported; PMID 3109943
GIP (Gastric inhibitory polypeptide): listed by CellTalkDB, EMBRACE (via LIANA), LIANA consensus, LRdb, OmniPath ligrecextra, Ramilowski 2015, iTALK; putative; PMID 32196115
SORBS1 (Sorbin and SH3 domain-containing protein 1): listed by CellTalkDB, Cellinker (via LIANA), EMBRACE (via LIANA), LRdb, OmniPath ligrecextra, Ramilowski 2015, iTALK; literature supported; PMID 11374898, 9447983, 17145710
CALM1 (Calmodulin-1): listed by CellTalkDB, LIANA consensus, LRdb, NicheNet v1, OmniPath ligrecextra, iTALK; predicted; PMID 32196115, 12153558, 8639568
CALM3 (Calmodulin-3): listed by CellTalkDB, LIANA consensus, LRdb, OmniPath ligrecextra, iTALK; PMID 32196115, 12153558
CALM2 (Calmodulin-2): listed by CellTalkDB, LRdb, OmniPath ligrecextra, iTALK; PMID 32196115, 12153558
ENPP1 (Ectonucleotide pyrophosphatase/phosphodiesterase family member 1): listed by NicheNet v2, OmniPath ligrecextra; inhibition; PMID 11289049, 10615944
KL (Klotho): listed by NicheNet v1, NicheNet v2; predicted
PTPRF (Receptor-type tyrosine-protein phosphatase F): listed by NicheNet v1, OmniPath ligrecextra; predicted; stimulation; PMID 8995282, 11158333, 15588985, 1321126, 8732688, 10734133, 19910497, 10592173, 7852302, 1303753, 23331499
24-Epibrassinolide: listed by MetaLinksDB; metabolite binding; score 339
Adenosine triphosphate: listed by MetaLinksDB; metabolite binding; score 981
CD99 (CD99 antigen): listed by NicheNet v1; predicted
CEACAM1 (Cell adhesion molecule CEACAM1): listed by NicheNet v1; predicted
Calcium: listed by MetaLinksDB; metabolite binding; score 800
D-Mannose: listed by MetaLinksDB; metabolite binding; score 828
DSC2 (Desmocollin-2): listed by NicheNet v1; predicted
DSG2 (Desmoglein-2): listed by NicheNet v1; predicted
DUSP18 (Dual specificity protein phosphatase 18): listed by NicheNet v1; predicted
EFNB1 (Ephrin-B1): listed by NicheNet v1; predicted
EFNB2 (Ephrin-B2): listed by NicheNet v1; predicted
FURIN (Furin): listed by NicheNet v2
Fumaric acid: listed by MetaLinksDB; metabolite binding; score 428
Glycerol: listed by MetaLinksDB; metabolite binding; score 815; score 816
HGF (Hepatocyte growth factor): listed by NicheNet v1; predicted
JAG2 (Protein jagged-2): listed by NicheNet v1; predicted
L-2,4-diaminobutyric acid: listed by MetaLinksDB; metabolite binding; score 428
L-Fucose: listed by MetaLinksDB; metabolite binding; score 800
PCDH7 (Protocadherin-7): listed by NicheNet v1; predicted
PTPRC (Receptor-type tyrosine-protein phosphatase C): listed by NicheNet v1; predicted
Sulfate: listed by MetaLinksDB; metabolite binding; score 815
Sunitinib: listed by MetaLinksDB; metabolite binding; score 530; metabolite inhibition
beta-Sitostenone: listed by MetaLinksDB; metabolite binding; score 428